Target: ST3GAL1
Organism: Homo sapiens
Identifier: Q11201
Protein name: CMP-N-acetylneuraminate-beta-galactosamide-alpha-2,3-sialyltransferase 1

Regulation collected from pathway and interaction resources:
FOXP3 (Forkhead box protein P3) regulates transcription of ST3GAL1 [HTRIdb; PMID 20554955]
MYC (Myc proto-oncogene protein) induces transcription of ST3GAL1 [ReMap, SIGNOR, TRRUST, DoRothEA confidence A; PMID 22547830]

Intercellular roles and location: intracellular, secreted, transmembrane